Rpl10 (MGI:MGI:105943)
Organism: Mus musculus
Type: Gene Ontology causal activity model

Annotated activities:
- Rpl10 acts causally upstream of or within translation [sequence orthology: GO_REF:0000008]
- Rpl10 has structural constituent of ribosome [sequence orthology: GO_REF:0000008]
Other statements:
- Rpl10 (located in cytoplasm) [direct assay: PMID 10234813]
- Rpl10 (part of cytosolic large ribosomal subunit) [sequence orthology: GO_REF:0000008]